miR-1269a and miR-1269b: Emerging Carcinogenic Genes of the miR-1269 Family
miR-1269a and miR-1269b: Emerging Carcinogenic Genes of the miR-1269 Family. Zijun Xie, et al. Front Cell Dev Biol. 2022;10:809132. PMC8894702, F2

The signaling pathways involved with miR-1269a and miR-1269b. A schematic illustration of the roles of miR-1269a and miR-1269b in multiple signaling pathways. miR-1269a can inhibit apoptosis by inhibiting TP53, the core of the p53 signaling pathway, and Casp9, the initiation factor of apoptosis. miR-1269a up-regulates TGF-β signaling by suppressing its antagonists Smad7 and HOXD10. TGF-β, in turn, up-regulates miR-1269a via SOX4 to form a positive feedback loop in the TGF-β signaling pathway. miR-1269a also activates the PI3K/AKT signaling pathway by inhibiting RASSF9. miR-1269b participates in the activation of the PI3K/AKT signaling pathway by inhibiting SVEP1 and PTEN, and HBx promotes tumor progression by inducing miR-1269b to up-regulate CDC40 in an NF-κB dependent manner.

Text mining of the figure suggests these Homo sapiens genes: HTT, TP53, CASP9, CDC40, CASP3, SMAD7, SOX4, MIR1269A, MIR1269B, HOXD10, SVEP1, RASSF9, PTEN
